An enzyme

## Reaction
- a nucleoside triphosphate + H2O = a nucleoside diphosphate + phosphate

## Reactions in KEGG
- Thiamin diphosphate + H2O <=> Thiamin monophosphate + Orthophosphate (R00615)
- ATP + H2O <=> ADP + Orthophosphate (R00086)
- Nucleoside triphosphate + H2O <=> NDP + Orthophosphate (R02319)

## Substrates
- nucleoside triphosphate; H2O

## Products
- nucleoside diphosphate; phosphate

## Pathways
- Purine metabolism (map00230)
- Thiamine metabolism (map00730)
- Metabolic pathways (map01100)
- Biosynthesis of secondary metabolites (map01110)

Name of this enzyme: nucleoside-triphosphate phosphatase
EC 3.6.1.15
Class: Hydrolases > Acting on acid anhydrides > In phosphorus-containing anhydrides
Systematic name: nucleoside-triphosphate phosphohydrolase
Also called: nucleoside-triphosphatase; nucleoside triphosphate phosphohydrolase; nucleoside-5-triphosphate phosphohydrolase; nucleoside 5-triphosphatase; unspecific diphosphate phosphohydrolase

## Comment
- The enzyme is found in eukaryotes and thermophilic bacteria, but appears to be absent from mesophilic bacteria. Also hydrolyses nucleoside diphosphates, thiamine diphosphate and FAD. The enzyme from the plant Pisum sativum (garden pea) is regulated by calmodulin [5].

## Orthologs
- Bovine viral diarrhea virus 1 serine protease NS3 (NS3, K26798)
- Enterovirus protein 2C (K01516)
- nucleoside-triphosphatase (NTPCR, K06928): human NTPCR; Arabidopsis AT5G66005
- Hepatitis C virus serine protease / helicase NS3 (NS3, K22273)
- Flavivirus serine protease NS3 catalytic subunit (NS3, K25328)
- Poxviridae nucleoside triphosphatase I (NPH1, K21517)
- Norovirus NTPase (NS3, K25324)

## History
- EC 3.6.1.15 created 1972

## References
- Brightwell R and Tappel AL. Lysosomal acid pyrophosphatase and acid phosphatase. Arch Biochem Biophys 124:333-43 (1968) PMID:5661608
- LEWIS M and WEISSMAN S. PROPERTIES OF A SOLUBLE NUCLEOSIDE TRIPHOSPHATASE ACTIVITY IN MAMMALIAN LIVER. Arch Biochem Biophys 109:490-8 (1965) PMID:14320490
- Matsushita S and Raacke ID. Purification of nucleoside triphosphatases from pea seedling ribosomes. Biochim Biophys Acta 166:707-10 (1968) PMID:4301913
- Tong CG et al. The major nucleoside triphosphatase in pea (Pisum sativum L.) nuclei and in rat liver nuclei share common epitopes also present in nuclear lamins. Plant Physiol 101:1005-11 (1993) PMID:7508630
- Hsieh HL et al. Light-modulated abundance of an mRNA encoding a calmodulin-regulated, chromatin-associated NTPase in pea. Plant Mol Biol 30:135-47 (1996) PMID:8616230
- Klinger C et al. Thermophile-specific proteins: the gene product of aq_1292 from Aquifex aeolicus is an NTPase. BMC Biochem 4:12 (2003) PMID:14503925
- Placzek WJ et al. NMR structure and functional characterization of a human cancer-related nucleoside triphosphatase. J Mol Biol 367:788-801 (2007) PMID:17291528
